thiosulfate oxidation IV (multienzyme complex)

Source: MetaCyc pathway diagram

Processes:
1. H2O + a [SoxY protein]-S-sulfosulfanyl-L-cysteine => H+ + a [SoxY protein]-S-sulfanyl-L-cysteine + sulfate
   catalysed by: SoxB [outer membrane-bounded periplasmic space]; SoxB
2. intracellular S0 + a [SoxY protein]-S-sulfanyl-L-cysteine => a [SoxY protein]-L-cysteine + intracellular S0
   catalysed by: SoxL
3. a [SoxY protein]-L-cysteine + thiosulfate + 2 an oxidized c-type cytochrome => a [SoxY protein]-S-sulfosulfanyl-L-cysteine + 2 H+ + 2 a reduced c-type cytochrome
   catalysed by: SoxXA (SoxX, SoxA)

Identifier: PWY-6677
